SBML model, repository marinaEM/Hipathia_IFN1_Renin-Angiotensin_analysis: 943

Organism: Homo sapiens


Species
- Apoptosome_complex: symbol csa5; levels 0-1; hgnc 19986; UniProt P99999 CYCS; GeneID 54205; hgnc CYCS; Ensembl ENSG00000172115; refseq NM_018947; GeneID 317; hgnc 576
- TNF/TNFRSF1A_complex: symbol csa1; levels 0-1; refseq NM_000594; hgnc TNF; UniProt P01375 TNF; hgnc 11892; GeneID 7124; Ensembl ENSG00000232810; GeneID 7132; refseq NM_001065
- FAS/FASL_complex: symbol csa2; levels 0-1; hgnc 11920; UniProt P25445 FAS; refseq NM_000043; Ensembl ENSG00000026103; GeneID 355; hgnc FAS; hgnc FASLG; GeneID 356
- BAD/BBC3/BCL2L11_complex: symbol csa3; levels 0-1; refseq NM_001204106; hgnc 994; hgnc BCL2L11; GeneID 10018; Ensembl ENSG00000153094; UniProt O43521 BCL2L11; UniProt Q9BXH1 BBC3; GeneID 27113
- BCL2/MCL1/BCL2L1_complex: symbol csa11; levels 0-1; refseq NM_138578; GeneID 598; Ensembl ENSG00000171552; UniProt Q07817 BCL2L1; hgnc 992; hgnc BCL2L1; hgnc BCL2; refseq NM_000657
- TRADD/FADD_complex: symbol csa6; levels 0-1; hgnc 3573; GeneID 8772; UniProt Q13158 FADD; Ensembl ENSG00000168040; refseq NM_003824; hgnc FADD; GeneID 8717; Ensembl ENSG00000102871
- CASP3: symbol sa17; levels 0-1; GeneID 836; refseq NM_004346; EC 3.4.22.56; Ensembl ENSG00000164305; hgnc 1504; UniProt P42574 CASP3; hgnc CASP3
- FASLG: symbol sa2; levels 0-1; fixed; hgnc FASLG; GeneID 356; refseq NM_000639; Ensembl ENSG00000117560; UniProt P48023 FASLG; hgnc 11936
- TRADD: symbol sa44; levels 0-1; fixed; GeneID 8717; Ensembl ENSG00000102871; refseq NM_001323552; UniProt Q15628 TRADD; hgnc 12030; hgnc TRADD
- CASP9_cell_active: symbol sa19; levels 0-1; hgnc CASP9; refseq NM_032996; GeneID 842; hgnc 1511; Ensembl ENSG00000132906; EC 3.4.22.62; UniProt P55211 CASP9
- CASP7: symbol sa40; levels 0-1; hgnc 1508; hgnc CASP7; GeneID 840; EC 3.4.22.60; refseq NM_033338; Ensembl ENSG00000165806; UniProt P55210 CASP7
- E: symbol sa69; levels 0-1; fixed; UniProt P59637 E; GeneID 1489671; hgnc E
- TNF: symbol sa3; levels 0-1; fixed; refseq NM_000594; hgnc TNF; UniProt P01375 TNF; hgnc 11892; GeneID 7124; Ensembl ENSG00000232810
- M: symbol sa42; levels 0-1; fixed; UniProt M
- CASP9_cell: symbol sa47; levels 0-1; fixed; hgnc CASP9; refseq NM_032996; GeneID 842; hgnc 1511; Ensembl ENSG00000132906; EC 3.4.22.62; UniProt P55211 CASP9
- Apoptosis_phenotype: symbol sa41; levels 0-1
- Orf6: symbol sa75; levels 0-1; fixed; UniProt P59634; GeneID 1489673
- BAD: symbol sa79; levels 0-1; refseq NM_032989; UniProt Q92934 BAD; GeneID 572; hgnc BAD; Ensembl ENSG00000002330; hgnc 936
- Orf3b: symbol sa72; levels 0-1; fixed; UniProt P59633; GeneID 1489670
- CASP8: symbol sa14; levels 0-1; hgnc 1509; hgnc CASP8; UniProt Q14790 CASP8; GeneID 841; EC 3.4.22.61; refseq NM_001228; Ensembl ENSG00000064012
- Orf8a: symbol sa73; levels 0-1; fixed; UniProt Q7TFA0; GeneID 1489676
- Orf3a_mitochondrion: symbol sa48; levels 0-1; fixed; UniProt P59637 E; GeneID 1489671; hgnc E
- BAX: symbol sa31; levels 0-1; refseq NM_138763; hgnc 959; Ensembl ENSG00000087088; hgnc BAX; GeneID 581; UniProt Q07812 BAX
- Orf9b: symbol sa77; levels 0-1; fixed; GeneID 1489679; UniProt P59636
- Orf3a_cell: symbol sa92; levels 0-1; fixed; UniProt P59637 E; GeneID 1489671; hgnc E
- CYCS: symbol sa25; levels 0-1; hgnc 19986; UniProt P99999 CYCS; GeneID 54205; hgnc CYCS; Ensembl ENSG00000172115; refseq NM_018947
- N: symbol sa74; levels 0-1; fixed; hgnc N; UniProt P59595 N; GeneID 1489678
- Orf7a: symbol sa43; levels 0-1; fixed; hgnc ORF7a; UniProt Q19QW4; GeneID 1489674
- APAF1: symbol sa27; levels 0-1; fixed; GeneID 317; hgnc 576; refseq NM_181861.1; hgnc APAF1; UniProt O14727 APAF1; Ensembl ENSG00000120868
- S: symbol sa76; levels 0-1; fixed; GeneID 1489668; UniProt P59594 S; hgnc S
- FADD: symbol sa10; levels 0-1; hgnc 3573; GeneID 8772; UniProt Q13158 FADD; Ensembl ENSG00000168040; refseq NM_003824; hgnc FADD
- MAPK14: symbol sa50; levels 0-1; EC 2.7.11.24; Ensembl ENSG00000112062; hgnc 6876; UniProt Q16539 MAPK14; hgnc MAPK14; GeneID 1432; refseq NM_001315
- AKT1: symbol sa29; levels 0-1; GeneID 207; EC 2.7.11.1; hgnc 391; hgnc AKT1; refseq NM_005163; UniProt P31749 AKT1; Ensembl ENSG00000142208
- BID: symbol sa89; levels 0-1; hgnc BID; GeneID 637; refseq NM_197966; UniProt P55957 BID; Ensembl ENSG00000015475; hgnc 1050

Logical rules
- Apoptosome_complex: level 1 if sa25 = 1 and sa27 = 1 and sa47 = 1 and sa29 = 0; otherwise 0
   inputs: CYCS (activates), APAF1 (activates), CASP9_cell (activates), AKT1 (inhibits)
   PMID 31226023
- TNF/TNFRSF1A_complex: level 1 if sa3 = 1; otherwise 0
   inputs: TNF (activates)
   PMID 31226023
- FAS/FASL_complex: level 1 if sa2 = 1; otherwise 0
   inputs: FASLG (activates)
   PMID 31226023
- BAD/BBC3/BCL2L11_complex: level 1 if csa11 = 0; otherwise 0
   inputs: BCL2/MCL1/BCL2L1_complex (inhibits)
   PMID 31226023
- BCL2/MCL1/BCL2L1_complex: level 1 if sa43 = 0 and sa69 = 0 and sa79 = 0; otherwise 0
   inputs: Orf7a (inhibits), E (inhibits), BAD (inhibits)
   PMID 15694340, PMID 17428862
- TRADD/FADD_complex: level 1 if sa10 = 1 and sa44 = 1 and csa1 = 1; otherwise 0
   inputs: FADD (activates), TRADD (activates), TNF/TNFRSF1A_complex (activates)
- CASP3: level 1 if sa14 = 1 or sa19 = 1; otherwise 0
   inputs: CASP8 (activates), CASP9_cell_active (activates)
   PMID 31226023
- CASP9_cell_active: level 1 if csa5 = 1 and sa29 = 0; otherwise 0
   inputs: Apoptosome_complex (activates), AKT1 (inhibits)
   PMID 31226023
- CASP7: level 1 if sa19 = 1 or sa14 = 1; otherwise 0
   inputs: CASP9_cell_active (activates), CASP8 (activates)
   PMID 31226023
- Apoptosis_phenotype: level 1 if sa75 = 1 or sa77 = 1 or sa17 = 1 or sa40 = 1 or sa72 = 1 or sa74 = 1 or sa73 = 1 or sa76 = 1; otherwise 0
   inputs: Orf6 (activates), Orf9b (activates), CASP3 (activates), CASP7 (activates), Orf3b (activates), N (activates), Orf8a (activates), S (activates)
   PMID 31226023, PMID 31226023, PMID 31226023, PMID 31226023, PMID 31226023, PMID 31226023
- BAD: level 1 if sa29 = 0; otherwise 0
   inputs: AKT1 (inhibits)
   PMID 15694340
   Signor
- CASP8: level 1 if sa10 = 1 or csa6 = 1 or sa92 = 1; otherwise 0
   inputs: FADD (activates), TRADD/FADD_complex (activates), Orf3a_cell (activates)
   PMID 31226023, PMID 32555321
- BAX: level 1 if (csa3 = 1 or sa89 = 1) and csa11 = 0; otherwise 0
   inputs: BAD/BBC3/BCL2L11_complex (activates), BCL2/MCL1/BCL2L1_complex (inhibits), BID (activates)
   PMID 31226023
- CYCS: level 1 if sa50 = 1 or sa31 = 1; otherwise 0
   inputs: MAPK14 (activates), BAX (activates)
   PMID 31226023
- FADD: level 1 if csa2 = 1; otherwise 0
   inputs: FAS/FASL_complex (activates)
   PMID 31226023
- MAPK14: level 1 if sa48 = 1; otherwise 0
   inputs: Orf3a_mitochondrion (activates)
   PMID 31226023
- AKT1: level 1 if sa42 = 0; otherwise 0
   inputs: M (inhibits)
   PMID 31226023
- BID: level 1 if sa14 = 1; otherwise 0
   inputs: CASP8 (activates)
   PMID 31226023